Organism: Vibrio parahaemolyticus serotype O3:K6 (strain RIMD 2210633)

Member: Cobyric acid synthase, gene cobQ (VPA0932), UniProt Q87HN1
  Function: Catalyzes amidations at positions B, D, E, and G on adenosylcobyrinic A,C-diamide. NH(2) groups are provided by glutamine, and one molecule of ATP is hydrogenolyzed for each amidation.
  Evidence for the pathway: by sequence model

Sub-pathway: adenosylcobalamin from cob(II)yrinate a,c-diamide
Step 7 of 7: Adenosylcobinamide-GDP ribazoletransferase, gene cobS (VP1305), UniProt Q87Q45, EC 2.7.8.26
  alpha-ribazole + adenosylcob(III)inamide-GDP = adenosylcob(III)alamin + GMP + H(+) [RHEA:16049]
  alpha-ribazole 5'-phosphate + adenosylcob(III)inamide-GDP = adenosylcob(III)alamin 5'-phosphate + GMP + H(+) [RHEA:23560]
  Cofactors: Mg(2+)
  Location: Cell inner membrane; Multi-pass membrane protein
  Evidence for the pathway: by sequence model

Pathway: adenosylcobalamin biosynthesis (cofactor biosynthesis) in Vibrio parahaemolyticus serotype O3:K6 (strain RIMD 2210633).
